AMP biosynthesis via de novo pathway in Schistosoma mansoni (Blood fluke)

Class: Purine metabolism

Sub-pathway: AMP from IMP
Step 1 of 2: Adenylosuccinate synthetase, gene Smp_055990, UniProt C4QCD2, EC 6.3.4.4
  IMP + L-aspartate + GTP = N(6)-(1,2-dicarboxyethyl)-AMP + GDP + phosphate + 2 H(+) [RHEA:15753]
  Cofactors: Mg(2+)
  Location: Cytoplasm
  Evidence for the pathway: by sequence model
